Organism: Bordetella parapertussis (strain 12822 / ATCC BAA-587 / NCTC 13253)

Member: tRNA (guanine-N(7)-)-methyltransferase, gene trmB (BPP0505), UniProt Q7WC23, EC 2.1.1.33
  guanosine(46) in tRNA + S-adenosyl-L-methionine = N(7)-methylguanosine(46) in tRNA + S-adenosyl-L-homocysteine [RHEA:42708]
  Function: Catalyzes the formation of N(7)-methylguanine at position 46 (m7G46) in tRNA.
  Evidence for the pathway: by sequence model

Pathway: N(7)-methylguanine-tRNA biosynthesis (trna modification) in Bordetella parapertussis (strain 12822 / ATCC BAA-587 / NCTC 13253).
